L-kynurenine degradation in Meyerozyma guilliermondii (strain ATCC 6260 / CBS 566 / DSM 6381 / JCM 1539 / NBRC 10279 / NRRL Y-324) (Yeast) (Candida guilliermondii)

Class: Amino-acid degradation

Sub-pathway: L-alanine and anthranilate from L-kynurenine
Step 1 of 1: Kynureninase, gene BNA5, UniProt A5DM91, EC 3.7.1.3
  L-kynurenine + H2O = anthranilate + L-alanine + H(+) [RHEA:16813]
  3-hydroxy-L-kynurenine + H2O = 3-hydroxyanthranilate + L-alanine + H(+) [RHEA:25143]
  Cofactors: pyridoxal 5'-phosphate
  Location: Cytoplasm
  Evidence for the pathway: by sequence model
